Caption: The role and mechanism of L-serine in host homeostasis. (a) L-serine is used to prevent and treat fatty liver diseases by increasing homocysteine metabolism. (b) L-serine significantly reduces ingestion and weight gain by reducing the expression of foodborne peptides. (c) L-serine addition reduces blood sugar and improves blood glucose tolerance, thereby reducing the incidence of type 1 diabetes in Non-obese diabetes (NOD) mice. (d) L-serine improves blood glucose tolerance, thus reducing the incidence of diabetes by regulating the composition of sphingomyelin, which regulates insulin folding, proliferation and apoptosis. (e) L-serine inhibits oxidative stress by increasing GSH and activating the AMPK pathway. (f) L-serine reduces macrophage- and neutrophil-mediated inflammatory responses by inhibiting inflammasomes. (g) L-serine significantly reduces the concentrations of inflammatory cytokines (e.g. TNF-α, IL-1β, IL-6 and IL-8) via the NF-κB signaling pathway
Paper: L-serine metabolic regulation and host respiratory homeostasis. Pan Li, et al. Front Cell Infect Microbiol. 2025;15(NA). PMC11897032, F2
Pathway figure: Role and mechanism of L-serine in host homeostasis
